Relations of Homo sapiens EFNA5 in Comparative Toxicogenomics Database, through Pathway Commons
Gene-to-gene relations here were derived automatically, often by joining two papers through a shared chemical. They need not mean that one gene acts on the other.

EFNA5 has its expression controlled by NOG [PMID 27188386].
EFNA5 is affected by (-)-epigallocatechin 3-gallate [PMID 22079256]; 17beta-estradiol [PMID 21185374, 31646340]; 4,4'-sulfonyldiphenol [PMID 27685785, 31601247]; Arsenic [PMID 25304211]; S-(1,2-dichlorovinyl)-L-cysteine [PMID 35811015]; aflatoxin B1 [PMID 27153756]; all-trans-retinoic acid [PMID 21934132]; aristolochic acid A [PMID 33212167]; arsenite(3-) [PMID 31646340]; benzo[a]pyrene [PMID 27901495]; benzo[a]pyrene diol epoxide I [PMID 20018196, 20382639]; bis(2-ethylhexyl) phthalate [PMID 31163220]; bisphenol A [PMID 27685785, 33391824]; butanal [PMID 26079696]; cadmium atom [PMID 31646340]; cadmium dichloride [PMID 12160620]; calcitriol [PMID 26485663]; dorsomorphin [PMID 27188386]; doxorubicin [PMID 29803840]; entinostat [PMID 26272509, 27188386]; fulvestrant [PMID 31646340]; lipopolysaccharide [PMID 35811015]; melphalan [PMID 22363485]; methylmercury chloride [PMID 27188386, 34089799]; nickel sulfate [PMID 22714537].
EFNA5 is affected by panobinostat [PMID 26272509, 27188386]; phenylmercury acetate [PMID 26272509, 27188386]; potassium chromate [PMID 22079256]; sunitinib [PMID 31533062]; trichostatin A [PMID 22723015, 24935251, 26272509, 27188386]; valproic acid [PMID 23179753, 26272509, 27188386, 28001369, 29427782].